Caption: The schematic diagram illustrates the major enzymatic steps involved in flavonoid and anthocyanin biosynthesis, including phenylpropanoid metabolism, flavonoid backbone formation, and anthocyanin glycosylation. Key enzymes such as PAL, C4H, 4CL, CHS, CHI, ﻿F3H, F3′H, F3′5′H, DFR, ANS, and UFGT are indicated. The pathway was adapted and modified from the KEGG pathway database (map00941: Flavonoid biosynthesis)12,13
Paper: A long noncoding RNA modulates anthocyanin biosynthesis in Camellia sinensis. Biao Xiong, et al. Commun Biol. 2026;9(NA). PMC13183996, F1
Pathway figure: Flavonoid and anthocyanin biosynthetic pathways in tea plants
